MNXR158739: Acyl Coenzyme A:Cholesterol O-Acyltransferase

Reaction: Cholesterol-Ester-8,11-Eico (MNXM1092254) + CoA (MNXM727276) = (8Z,11Z)-eicosadienoyl-CoA (MNXM1371775) + cholesterol (MNXM726122)
Not balanced or not checked.
Compounds:
- Cholesterol-Ester-8,11-Eico (MNXM1092254; biggM:M01481)
- CoA (MNXM727276; chebi:57287), C21H32N7O16P3S, charge -4, SMILES CC(C)(COP(=O)([O-])OP(=O)([O-])OC[C@H]1O[C@@H](N2C=NC3=C2N=CN=C3N)[C@H](O)[C@@H]1OP(=O)([O-])[O-])[C@@H](O)C(=O)NCCC(=O)NCCS
- (8Z,11Z)-eicosadienoyl-CoA (MNXM1371775; chebi:78670), C41H66N7O17P3S, charge -4, SMILES CCCCCCCC/C=C\C/C=C\CCCCCCC(=O)SCCNC(=O)CCNC(=O)[C@H](O)C(C)(C)COP(=O)([O-])OP(=O)([O-])OC[C@H]1O[C@@H](N2C=NC3=C2N=CN=C3N)[C@H](O)[C@@H]1OP(=O)([O-])[O-]
- cholesterol (MNXM726122; chebi:16113), C27H46O, charge 0, SMILES CC(C)CCC[C@@H](C)[C@H]1CC[C@H]2[C@@H]3CC=C4C[C@@H](O)CC[C@]4(C)[C@H]3CC[C@]12C

The same reaction in each source database:
- BiGG HMR_3650 (Acyl Coenzyme A:Cholesterol O-Acyltransferase): Coenzyme A + Cholesterol-Ester-8,11-Eico = Chsterol c + 8Z,11Z-Eicosadienoyl Coenzyme A
